Reactive Oxygen Specie Degradation (MetaCyc pathway class)

ModelSEED biochemistry holds 15 reactions in this class.

Broader classes: Detoxification

Pathways whose reactions all fall in this class (4):
- ascorbate glutathione cycle (6 reactions)
- baicalein degradation (hydrogen peroxide detoxification) (4 reactions)
- reactive oxygen species degradation (5 reactions)
- superoxide radicals degradation (2 reactions)